Pathway figure: Isorhamnetin activates the ATM/ATR and p53 pathways by influencing or damaging DNA, likely through oxidative stress or cellular homeostasis disruption, generating signals for DNA damage recognition [62,193,194,195]
Paper: Isorhamnetin: Reviewing Recent Developments in Anticancer Mechanisms and Nanoformulation-Driven Delivery. Juie Nahushkumar Rana, et al. Int J Mol Sci. 2025 Aug;26(15). PMC12347436, F7
Candidate Homo sapiens genes, from OCR of the figure and alias matching: ATM, ATR, MDM2

Caption: Isorhamnetin activates the ATM/ATR and p53 pathways by influencing or damaging DNA, likely through oxidative stress or cellular homeostasis disruption, generating signals for DNA damage recognition [62,193,194,195]. The figure was prepared using Biorender
